Relations of Homo sapiens PRDM16-DT in Comparative Toxicogenomics Database, through Pathway Commons
This database curates links between chemicals and genes. Its gene-to-gene pairs are inferred by rule, often only because both genes are linked to the same chemical, so the cited papers may not show a direct effect.

PRDM16-DT has its expression controlled by NOG [PMID 27188386].
PRDM16-DT is affected by Resveratrol [PMID 23557933]; acrylamide [PMID 32763439]; benzo[a]pyrene [PMID 27901495]; bisphenol A [PMID 31601247]; dorsomorphin [PMID 27188386]; folic acid [PMID 21867686]; methylmercury chloride [PMID 34089799]; propofol [PMID 35238236]; valproic acid [PMID 25192806, 29154799]; vorinostat [PMID 26272509, 27188386].